A KEGG ortholog group

## Functional classification
* KEGG Orthology (KO) > Brite Hierarchies > Protein families: genetic information processing > Chromosome and associated proteins
* Chromosome and associated proteins > Eukaryotic type > Centromeric chromatin formation proteins > Kinetochore proteins > KMN network proteins > NDC80 complex
* Chromosome and associated proteins > Eukaryotic type > Centromeric chromatin formation proteins > Kinetochore proteins > NMS complex > NDC80 complex

Name of this ortholog: kinetochore protein Nuf2
KEGG ortholog K11548
Symbol: NUF2, CDCA1

## Genes in model organisms
* Homo sapiens (human): NUF2
* Mus musculus (house mouse): Nuf2
* Saccharomyces cerevisiae (budding yeast): NUF2
* Arabidopsis thaliana (thale cress): AT1G61000
* Rattus norvegicus (rat): Nuf2
* Danio rerio (zebrafish): nuf2
* Schizosaccharomyces pombe (fission yeast): nuf2
* Oryza sativa japonica (Japanese rice): 4333309, 4344736

## References
* Liu D et al. Human NUF2 interacts with centromere-associated protein E and is essential for a stable spindle microtubule-kinetochore attachment. J Biol Chem 282:21415-24 (2007) doi:10.1074/jbc.M609026200
* McCleland ML et al. The highly conserved Ndc80 complex is required for kinetochore assembly, chromosome congression, and spindle checkpoint activity. Genes Dev 17:101-14 (2003) doi:10.1101/gad.1040903
